Transcription factor: LHX5 (LIM homeobox 5)
Species: Homo sapiens
Database: CollecTRI
Content: signed transcription factor to target gene interactions collected from curated and text-mined resources

Targets with no sign in the literature, counted as activated by default (1):
- GNRHR (gonadotropin releasing hormone receptor): ExTRI; PMID 16613990
